# gamma-glutamyltransferase (Gamma-glutamyltransferase, ECM38, UniProt Q05902)

Organism: Saccharomyces cerevisiae S288C
EC: 2.3.2.2; 3.4.19.13

## Reactions catalysed
Glutathione + L-Cysteine => Cysteinylglycine + γ-Glutamylcysteine

## Function
Catalyzes the transfer of the gamma-glutamyl moiety of glutathione (GSH) and other gamma-glutamyl compounds to amino acids and peptides. Major GSH-degrading enzyme, catalyzing the hydrolytic release of L-glutamate from GSH. Plays a role in the turnover of the vacuolar GSH, serving as an alternative nitrogen source during nitrogen starvation.